Olfr128 (MGI:MGI:2177511)
Organism: Mus musculus
Type: Gene Ontology causal activity model

Annotated activities:
- Or14j7 acts causally upstream of or within G protein-coupled receptor signaling pathway [sequence alignment: PMID 14611657]
- Or14j7 acts causally upstream of or within sensory perception of smell [sequence alignment: PMID 14611657]
- Or14j7 has olfactory receptor activity [sequence alignment: PMID 14611657]
Other statements:
- Or14j7 (located in membrane) [sequence alignment: PMID 14611657]